sep00521 in Staphylococcus epidermidis ATCC 12228
Subsystem of Genome-scale metabolic model of Staphylococcus epidermidis ATCC 12228 (BioModels MODEL2012220002), a genome-scale metabolic model of Staphylococcus epidermidis ATCC 12228. It holds 3 reactions and 4 genes.

1. Hexokinase (D-glucose:ATP) (HEX1), EC 2.7.1.1, 2.7.1.2
   ATP + D-Glucose -> ADP + D-Glucose 6-phosphate + H+  (cytosol)
   Genes: NP_764788.1

2. Myo-inositol 1-phosphatase (MI1PP), EC 3.1.3.25
   H2O + 1D-myo-Inositol 1-phosphate -> Myo-Inositol + Phosphate  (cytosol)
   Genes: NP_764360.1 or NP_765439.1

3. Phosphomannomutase (PMANM), EC 5.4.2.8
   D-Mannose 1-phosphate <-> D-Mannose 6-phosphate  (cytosol)
   Genes: NP_765597.1

Genes: NP_764788.1, NP_764360.1, NP_765439.1, NP_765597.1